Pathway figure: Insulin and Growth Factors can trigger the phosphorylation of AKT via activation of the PI3KC1 pathway that provides the needed PIP3
Paper: Regulators of glucose uptake in thyroid cancer cell lines. Shabnam Heydarzadeh, et al. Cell Commun Signal. 2020;18:83. PMC7268348, F2

Caption: Insulin and Growth Factors can trigger the phosphorylation of AKT via activation of the PI3KC1 pathway that provides the needed PIP3. Active AKT can then promote the translocation of GLUT1 onto the plasmamembrane to effect the uptake of glucose. PTEN can switch off the AKT pathway by dephosphorylating PIP3, through its lipid-phosphatase activity, and by directly interacting and dephosphorylating AKT at the Thr308 position, through its protein-phosphatase activity
